F 12509A
Homo sapiens, Comparative Toxicogenomics Database, MeSH C411675

F 12509A affects the localization of protein:
- CYCS, DIABLO (PMID 16281067)

F 12509A results in decreased expression of protein:
- SPHK1, XIAP (PMID 16281067)

F 12509A results in increased cleavage of protein:
- CASP3 (PMID 16281067)
